Organism: Salmonella paratyphi B (strain ATCC BAA-1250 / SPB7)

Sub-pathway: isopentenyl diphosphate from 1-deoxy-D-xylulose 5-phosphate
Step 2 of 6: 2-C-methyl-D-erythritol 4-phosphate cytidylyltransferase, gene ispD (SPAB_03644), UniProt A9N2D3, EC 2.7.7.60
  2-C-methyl-D-erythritol 4-phosphate + CTP + H(+) = 4-CDP-2-C-methyl-D-erythritol + diphosphate [RHEA:13429]
  Function: Catalyzes the formation of 4-diphosphocytidyl-2-C-methyl-D-erythritol from CTP and 2-C-methyl-D-erythritol 4-phosphate (MEP).
  Evidence for the pathway: by sequence model
Step 3 of 6: 4-diphosphocytidyl-2-C-methyl-D-erythritol kinase, gene ispE (SPAB_01449), UniProt A9MW00, EC 2.7.1.148
  4-CDP-2-C-methyl-D-erythritol + ATP = 4-CDP-2-C-methyl-D-erythritol 2-phosphate + ADP + H(+) [RHEA:18437]
  Evidence for the pathway: by sequence model
Step 4 of 6: 2-C-methyl-D-erythritol 2,4-cyclodiphosphate synthase, gene ispF (SPAB_03643), UniProt A9N2D2, EC 4.6.1.12
  4-CDP-2-C-methyl-D-erythritol 2-phosphate = 2-C-methyl-D-erythritol 2,4-cyclic diphosphate + CMP [RHEA:23864]
  Cofactors: a divalent metal cation
  Evidence for the pathway: by sequence model
Step 5 of 6: 4-hydroxy-3-methylbut-2-en-1-yl diphosphate synthase (flavodoxin), gene ispG (SPAB_00417), UniProt A9N201, EC 1.17.7.3
  (2E)-4-hydroxy-3-methylbut-2-enyl diphosphate + oxidized [flavodoxin] + H2O + 2 H(+) = 2-C-methyl-D-erythritol 2,4-cyclic diphosphate + reduced [flavodoxin] [RHEA:43604]
  Cofactors: [4Fe-4S] cluster
  Evidence for the pathway: by sequence model
Step 6 of 6: 4-hydroxy-3-methylbut-2-enyl diphosphate reductase, gene ispH (SPAB_00059), UniProt A9MYG8, EC 1.17.7.4
  isopentenyl diphosphate + 2 oxidized [2Fe-2S]-[ferredoxin] + H2O = (2E)-4-hydroxy-3-methylbut-2-enyl diphosphate + 2 reduced [2Fe-2S]-[ferredoxin] + 2 H(+) [RHEA:24488]
  dimethylallyl diphosphate + 2 oxidized [2Fe-2S]-[ferredoxin] + H2O = (2E)-4-hydroxy-3-methylbut-2-enyl diphosphate + 2 reduced [2Fe-2S]-[ferredoxin] + 2 H(+) [RHEA:24825]
  Cofactors: [4Fe-4S] cluster
  Evidence for the pathway: by sequence model

Pathway: isopentenyl diphosphate biosynthesis via DXP pathway (isoprenoid biosynthesis) in Salmonella paratyphi B (strain ATCC BAA-1250 / SPB7).
